Increase, Regenerative cell proliferation (urothelial cells) leads to Increase, Hyperplasia (urothelial)
Key event relationship 797, AOP-Wiki
Upstream event: Increase, Regenerative cell proliferation (urothelial cells)
Downstream event: Increase, Hyperplasia (urothelial)

Part of:
- Urinary bladder calculi leading to urothelial papillomas and carcinomas (in mouse and rat) (AOP 121)
- AOP for urothelial carcinogenesis due to chemical cytotoxicity by mitochondrial impairment (AOP 335)